TORC1
Drosophila melanogaster, iPTMnet

Note: the organism is that of the substrates

Substrates (phosphorylation sites) (1):
- REPTOR (Repressed by TOR): S527 (UniProt); S530 (UniProt); PMID 25920570
